Lemd2 (MGI:MGI:2385045)
Organism: Mus musculus
Type: Gene Ontology causal activity model

Annotated activities:
- Lemd2 acts causally upstream of or within skeletal muscle cell differentiation [sequence orthology: GO_REF:0000008]
- Lemd2 acts causally upstream of or within negative regulation of MAPK cascade [mutant phenotype: PMID 19720741]
Other statements:
- Lemd2 (located in nuclear inner membrane) [sequence orthology: GO_REF:0000008]
- Lemd2 (located in nuclear membrane (part of fibroblast)) [direct assay: PMID 16339967]